Ortholog: zinc resistance-associated protein
KEGG ortholog K07803
Symbol: zraP

[Pathways]
* Two-component system (map02020)

[Functional classification]
* KEGG Orthology (KO) > Brite Hierarchies > Protein families: genetic information processing > Chaperones and folding catalysts
* Chaperones and folding catalysts > Other chaperones and cochaperones > Others

[Genes in model organisms]
* Escherichia coli K-12 MG1655: zraP

[References]
* Noll M et al. Identification of a novel transcription regulator from Proteus mirabilis, PMTR, revealed a possible role of YJAI protein in balancing zinc in Escherichia coli. J Biol Chem 273:21393-401 (1998) PMID:9694902
